#; licBCAH

Organism: Bacillus subtilis 168
Source: DBTBS 4.1

Genes; Synonyms; Direction; Genome position; function, COG ID and conserved groups, where given
licB; celA; -; 3961566..3961874; COG1440G; x0802-BAC
licC; celB; -; 3960192..3961550; COG1455G; licC-BAC x1227-BAC x1295-BAC
licA; celC; -; 3959841..3960173; COG1447G; celC-BAC
licH; celF; -; 3958516..3959844; COG1486G
Operon evidence: Northern blotting (3.4 kb transcript)
Reference: Tobisch S, et al. (1997), Genbank Z49992
Comments:
Binding factor
Regulation; Location; Absolute position; Binding seq.(cis-element); Experimental evidence
CcpA; Negative; -40:+6; 3961916..3961961; CTGAGTGTTTATGAAAGCGATTTCATAATATGATGATAGCAACAGC
Tobisch S, et al. (1999): RG Tobisch S, et al. (1997): HM
LicR; Positive; ND; ND; ND
Tobisch S, et al. (1999): RG Tobisch S, et al. (1997): RG DB
SigA; Promoter; -40:+6; 3961916..3961961; CTGAGTGTTTATGAAAGCGATTTCATAATATGATGATAGCAACAGC
Tobisch S, et al. (1997): PE NB
Terminator sequence; Absolute position; Position from stop codon; Free energy [kcal/mol]
Downstream of
AAAAAGCCGGCCTGTAATGGGCCGGCTTTTTTCTTACTTGC >>>>>>>> <<<<<<<<
licH
